Cardiolipin (cpd12801) in ModelSEED biochemistry

formula C13H16O17P2R4, charge -2, mass 510.0; SMILES *C(=O)OC[C@H](COP(=O)([O-])OCC(O)COP(=O)([O-])OC[C@@H](COC(*)=O)OC(*)=O)OC(*)=O

Synonyms: 1',3'-Bis(1,2-diacyl-sn-glycero-3-phospho)-sn-glycerol; Cardiolipin, yeast-specific; Diphosphatidylglycerol

KEGG C05980; BiGG clpn_SC

Formed in:
- CDP-diacylglycerol + Phosphatidylglycerol <=> CMP + H+ + Cardiolipin (rxn06081, EC 2.7.8.-)
- 2 Phosphatidylglycerol <=> Glycerol + Cardiolipin (rxn07267, EC 2.7.8.-)
- 0.01 CDP-diacylglycerol + 0.01 Phosphatidylglycerol <=> CMP + 0.01 Cardiolipin (rxn09553)
- 0.02 CDP-diacylglycerol + 0.02 Phosphatidylglycerol <=> CMP + H+ + 0.02 Cardiolipin (rxn13817)
- 0.04 Phosphatidylglycerol <=> Glycerol + 0.02 Cardiolipin (rxn13818)
- Acyl-CoA + Monolysocardiolipin <=> CoA + Cardiolipin (rxn15905, EC 2.3.1.-)
- Phosphatidylglycerol + cdpdag_BS <=> CMP + Cardiolipin (rxn30102)
Consumed in:
- 18.9 Phosphatidylglycerol + 4 Glcbeta1->3acyl2Gro + 42.5 Cardiolipin + 30.3 Diglucosyl-diacylglycerol + 4.3 lysophosphatidylglycerol <=> 100 LIP (rxn11298)
- 0.735 Phosphatidylethanolamine + 0.116 Phosphatidylglycerol + 0.149 Cardiolipin <=> 0.8359 generic phospholipid (mass) (rxn12307)
- H2O + Cardiolipin <=> Fatty acid + Monolysocardiolipin (rxn15906, EC 3.1.1.-)